MNXR205665: reaction in the MetaNetX namespace

Reaction: UDP + N,N'-Diacetylchitobiosyldiphosphodolichol, human uterine homolog + H(+) = N-Acetyl-D-glucosaminyldiphosphodolichol, human uterine homolog + UDP-N-acetyl-alpha-D-glucosamine
Mass and charge balanced.

The same reaction in each source database:
- VMH HMR_7265: UDP-N-acetyl-alpha-D-glucosamine(2-) + N-Acetyl-D-glucosaminyldiphosphodolichol, human liver homolog => UDP + N,N-Diacetylchitobiosyldiphosphodolichol, human liver homolog
